FET3 (SGD:S000004662)
GO-CAM causal activity model. Organism: Saccharomyces cerevisiae S288C.

Annotated activities:
- FET3 has ferroxidase activity [PMID 8599111]
- FET3 acts in response to copper ion [PMID 12954629]
- FET3 acts in reductive iron assimilation [PMID 16700543]
- FET3 acts in arsenate ion transmembrane transport [PMID 23295455]
- FET3 acts in iron ion transmembrane transport [PMID 8599111]
Other statements:
- FET3 (contributes to iron ion transmembrane transporter activity) [PMID 16700543]
- FET3 (located in endoplasmic reticulum) [PMID 26928762]
- FET3 (located in fungal-type vacuole) [PMID 26928762]
- FET3 (located in plasma membrane) [PMID 9162052]
- FET3 (part of high-affinity iron permease complex) [PMID 16522632]